Kinetic measurements of one enzymatic reaction
Homo sapiens: Serine endopeptidases (EC 3.4.21), KLK6 (Q92876). Source: Substrate specificity of human kallikrein 6: salt and glycosaminoglycan activation effects (PMID 16321973).
  - forward direction; recombinant; pH 7.5, 37 °C; concentration(unknown compound) 7.5e-09 to 1.5e-08 M, concentration(2-Aminobenzoyl-KVRSSKQ-N-(2,4-dinitrophenyl)ethylenediamine) 1e-07 to 1e-05 M, kcat/Km(2-Aminobenzoyl-KVRSSKQ-N-(2,4-dinitrophenyl)ethylenediamine) 2.174e+06 M^-1 s^-1, kcat 10 s^-1, Km(2-Aminobenzoyl-KVRSSKQ-N-(2,4-dinitrophenyl)ethylenediamine) 4.6e-06 M
  - forward direction; recombinant; pH 9, 37 °C; Km(2-Aminobenzoyl-KVRSSKQ-N-(2,4-dinitrophenyl)ethylenediamine) 2.4e-06 M, concentration(2-Aminobenzoyl-KVRSSKQ-N-(2,4-dinitrophenyl)ethylenediamine) 1e-07 to 1e-05 M, kcat/Km(2-Aminobenzoyl-KVRSSKQ-N-(2,4-dinitrophenyl)ethylenediamine) 3.75e+05 M^-1 s^-1, kcat 0.9 s^-1, concentration(unknown compound) 7.5e-09 to 1.5e-08 M

Reaction: H2O + 2-Aminobenzoyl-KVRSSKQ-N-(2,4-dinitrophenyl)ethylenediamine <-> SSKQ-N-(2,4-dinitrophenyl)ethylenediamine + 2-Aminobenzoyl-KVR (SABIO-RK)